A biochemical reaction

Equation:
3-Oxoisoapionate 4-phosphate + H2O <=> Glycolate + 3-Phospho-D-glycerate

Compounds:
* H2O (C00001, H2O)
* Glycolate (C00160, C2H4O3)
* 3-Phospho-D-glycerate (C00197, C3H7O7P)
* 3-Oxoisoapionate 4-phosphate (C22278, C5H9O9P)

Name of this reaction: 3-oxoisoapionate-4-phosphate transcarboxylase/glycolylhydrolase (3-phospho-D-glycerate-forming)
KEGG reaction R12802

Enzymes:
* 3-oxoisoapionate-4-phosphate transcarboxylase/hydrolase (EC 3.7.1.28)

Cross-references:
* RHEA: 57079
